Regulon: IscR regulon
Species: Erwinia amylovora ATCC 49946
Database: RegPrecise 3
Biological process: Iron-sulfur cluster biogenesis
Effector: Iron-sulfur cluster redox state
Regulator family: Rrf2
Regulator locus tag: EAM_2493
Regulog: IscR - Enterobacteriales
Regulator type: Transcription factor
Regulation mode: activator (repressor)
Size: 3 genes in 2 operons
Method: comparative genomics reconstruction; positions are relative to the first gene's start codon

Regulated operons:
Operon nfuA
  Site: ATAACCAACTGAATTAGTCAACTAT at -37 (score 6.7)
  nfuA (EAM_3259): NfuA Fe-S protein maturation
Operon iscR-iscS
  Sites: ATAGTTGAGTAAATTACCAGGTTAA at -138 (score 4.9); ATACTTGACCAATTTACTCGGGAAT at -88 (score 5.9)
  iscR (EAM_2493): Iron-sulfur cluster regulator IscR
  iscS (EAM_2492): Cysteine desulfurase (EC 2.8.1.7), IscS subfamily
